EC 2.7.1.11: 6-phosphofructokinase (BRENDA) (part 13 of 15)
Reaction: ATP + D-fructose 6-phosphate = ADP + D-fructose 1,6-bisphosphate

Temperature optimum:
- effects of temperature on kinetic properties; Escherichia coli [Kruger 1989]
- 20 °C; Trachemys scripta [Brooks 1988]
- 20 °C (assay at); Trachemys scripta [Brooks 1990]
- 22 °C (assay at); Oncorhynchus mykiss [Su 1992]
- 24 °C (assay at); Crassostrea virginica, Rhodotorula glutinis [Storey 1982, Zeidan 1981]
- 25 °C (assay at); Solanum lycopersicum, Cucumis sativus, Ricinus communis, Spinacia oleracea, Apis mellifera, Saccharomyces cerevisiae, Clostridium pasteurianum, Oryctolagus cuniculus, Rana temporaria, Klebsiella aerogenes, Homo sapiens, Lactiplantibacillus plantarum, Streptococcus thermophilus, Lactobacillus acidophilus, Geobacillus stearothermophilus, Canis lupus familiaris [Isaac 1986, Isaac 1982, Cawood 1988b, Garland 1980, Hausler 1989a, Hausler 1989b, Wegener 1986, Hofmann 1982, Gottschalk 1982, Stellwagen 1975, Carpenter 1987, Krause 1990, Sapico 1969, Layzer 1975, Simon 1981, Whitaker 2016, Webb 2017, Kanai 2019c]
- 26 °C (assay at); Oryctolagus cuniculus [Kemp 1975a]
- 27-28 °C (assay at); Mus musculus, Escherichia coli, Rattus norvegicus [Ui 1982, Kotlarz 1982, Khoja 1983]
- 30 °C; Sporolactobacillus inulinus [Zheng 2017]
- 30 °C (assay at); Ascaris suum, Bombus atratus, Bacillus sp. (in: Bacteria), Bacillus licheniformis, Rattus norvegicus, Aspergillus niger, Geobacillus stearothermophilus [Starling 1982, Hofer 1982, Leite 1988, Harris 1982, Marschke 1982, Brand 1986, Habison 1983, Byrnes 1994]
- 37 °C (assay at); Trypanosoma brucei, Methanococcus maripaludis, Staphylococcus aureus [Cronin 1985, Yu 1994, Tian 2018]
- 6 °C (assay at); Trachemys scripta [Brooks 1990]
- 90 °C; Desulfurococcus amylolyticus, Aeropyrum pernix, Thermococcus kodakarensis [Hansen 2000, Hansen 2001, Shakir 2020]
- 93 °C; Thermotoga maritima [Hansen 2002]
- 95 °C (assay at); Aeropyrum pernix [Ronimus 2001]

Temperature range:
- 20-100 °C (very low activity at 20°C, exponential increase in activity between 40°C and 93°C, approx. 50% of maximal activity at 80°C, activation energy: 54 kJ/mol); Thermotoga maritima [Hansen 2002]
- 20-40 °C (broad temperature optimum with at least 90% of the maximal activity retained between 20 and 40 °C); Sporolactobacillus inulinus [Zheng 2017]
- 40-100 °C (very low activity at 40°C and 100°C, approx. 50% of maximal activity at 75°C, activation energy: 57 kJ/mol); Aeropyrum pernix [Hansen 2001]
- 40-100 °C (very low activity at 40°C, approx. 50% of maximal activity at 70°C, activation energy: 42kJ/mol); Desulfurococcus amylolyticus [Hansen 2000]
- 70-100 °C (70°C: about 45% of maximal activity, 100°C: about 75% of maximal activity); Thermococcus kodakarensis [Shakir 2020]
- 85-95 °C (85°C: 50% of maximal activity, 95°C: optimum); Aeropyrum pernix [Ronimus 2001]

pI:
- 5 (isoelectric focusing); Sus scrofa [Massey 1975]
- 6 (chromatofocusing); Desulfurococcus amylolyticus [Hansen 2000]
- 7.1 (isoelectric focusing); Oncorhynchus mykiss [Su 1992]
- 7.4 (isoelectric focusing); Ascaris suum [Hofer 1982]

pH stability:
- heart enzyme, mild acidic conditions lead to reversible dissociation and decrease of activity, ATP or fructose 1,6-bisphosphate protects; Ovis aries [Bloxham 1973]
- 6-9 (fructose 6-phosphate, ATP or NH4+ stabilizes at 4°C); Saccharomyces cerevisiae [Stellwagen 1975]
- 7 (enhanced inactivation below, fructose 1,6-diphosphate stabilizes); Xenopus laevis [Tellam 1981]
- 7-9.3 (solubilized enzyme, stable for 5 min at 30°C); Tetrahymena pyriformis [Royt 1981]
- 7.8 (membrane-bound enzyme, stable for 1 h at 30°C); Tetrahymena pyriformis [Royt 1981]
- 8; Oryctolagus cuniculus [Bloxham 1973]
- 8 (below, stability is greatly diminished); Oryctolagus cuniculus [Kemp 1975b]
- 8 (relatively stable to inactivation by dilution, muscle enzyme); Ovis aries [Bloxham 1973]

Thermal stability:
- liver enzyme, 2 h, 80% loss of activity by dissociation of enzyme; Gallus gallus [Bloxham 1973]
- rapid inactivation in the presence of Mg2+, phosphoenolpyruvate and ATP, incubation at 30°C reverses activity, inactivation is probably due to dissociation of a dimer into monomers; Bacillus licheniformis [Marschke 1982]
- 100 °C (5 min, 70% loss of activity, enzyme prepared by DEAE-cellulose chromatography in the absence of MgATP); Solanum lycopersicum [Isaac 1982]
- 100 °C (approx. 70% loss of activity after 10 min in the absence of substrates); Desulfurococcus amylolyticus [Hansen 2000]
- 100 °C (complete loss of activity after 20 min, 40% loss of activity after 2 h in the presence of 1 M ammonium sulfate); Thermotoga maritima [Hansen 2002]
- 100 °C (complete loss of activity after 30 min, 10% and 45% loss of activity after 30 min in the presence of 1 M KCl and NaCl, respectively); Aeropyrum pernix [Hansen 2001]
- 100 °C (half-life: 30 min); Thermococcus kodakarensis [Shakir 2020]
- 30 °C (membrane-bound enzyme, stable at pH 7.8 for 1 h, solubilized enzyme, stable at pH 7.0-9.3 for 5 min); Tetrahymena pyriformis [Royt 1981]
- 40-60 °C (30 min, stable); Gallus gallus [Bloxham 1973]
- 50 °C (complete inactivation after 2 h without stabilizing agent, no inactivation after 2 h incubation in the presence of 1 M trehalose, enzyme incubated in the presence of 37.5% (v/v) glycerol is not protected against incubation at 50°C. Incubation for 45 min at 50°C in the presence of 7.525% glycerol (v/v) results in a 2-4times lower activity compared to control); Oryctolagus cuniculus [Faber-Barata 2005]
- 58 °C (t1/2: 3 min); Lactobacillus acidophilus [Simon 1981]
- 60 °C (3 min, inactivation, enzyme prepared by ATP-Sepharose chromatography); Solanum lycopersicum [Isaac 1982]
- 60 °C (complete inactivation of PFK III after approx. 30 sec, ATP stabilizes, 30% loss of activity after 6 min in the presence of 1 mM ATP); Musa acuminata [Surendranathan 1990]
- 66 °C (3 min, complete inactivation); Lactobacillus acidophilus [Simon 1981]
- 70 °C (less than 20% loss of activity after 2 h); Thermotoga maritima [Hansen 2002]
- 75 °C (30% loss of activity after 15 min); Streptococcus thermophilus [Simon 1981]
- 75 °C (complete inactivation after 2 min); Lactobacillus acidophilus [Simon 1981]
- 75 °C (complete inactivation after 4 min); Lactiplantibacillus plantarum [Simon 1981]
- 79 °C (complete inactivation after 3 min); Lactiplantibacillus plantarum [Simon 1981]
- 8 °C (liver enzyme, 2 h, 60% loss of activity by dissociation of enzyme); Gallus gallus [Bloxham 1973]
- 80 °C (2 h); Thermus thermophilus [Bloxham 1973]
- 80 °C (less than 20% loss of activity after 2 h); Thermotoga maritima [Hansen 2002]
- 80 °C (no loss of activity after 2 h); Aeropyrum pernix [Hansen 2001]
- 80 °C (no significant difference activity after incubation of 180 min); Thermococcus kodakarensis [Shakir 2020]
- 85 °C (t1/2: 3 min); Streptococcus thermophilus [Simon 1981]
- 90 °C (complete inactivation after 3 min); Streptococcus thermophilus [Simon 1981]
- 90 °C (half-life grater than 5 h in phosphate buffer); Thermotoga maritima [Ding 2001]
- 90 °C (half-life: 120 min); Thermococcus kodakarensis [Shakir 2020]
- 95 °C (50% loss of activity after 10 min, addition of 5 mM ADP and 25 mM MgCl2 increases the stability by up to 10°C); Desulfurococcus amylolyticus [Hansen 2000]
- 95 °C (complete loss of activity after 1 h); Thermotoga maritima [Hansen 2002]
- 95 °C (complete loss of activity after 2 h); Aeropyrum pernix [Hansen 2001]
- 95 °C (half-life: 30 min); Aeropyrum pernix [Ronimus 2001]

Stability:
- (NH4)2SO4 prevents enzyme from dissociation at pH 6.4; Lymantria dispar [Valaitis 1992]
- 10% glycerol, dithiothreitol and PMSF stabilize during purification; Rhodotorula glutinis [Zeidan 1981]
- 50 mM phosphate stabilizes at pH 6.6; Auxenochlorella pyrenoidosa [Kelly 1985]
- AMP, ADP, fructose 6-phosphate or antipain stabilizes during purification; Trypanosoma brucei [Cronin 1985]
- at least 15 mM phosphate required to stabilize PFK during purification, presence of 10% glycerol helps to stabilize; Monoraphidium minutum [Botha 1990]
- ATP stabilizes; Spinacia oleracea [Hausler 1989a]
- cold labile, fructose 1,6-bisphosphate stabilizes; Xenopus laevis [Tellam 1981]
- concentration by ultrafiltration on Amicon PM-10 membrane results in appreciable loss of activity, concentration in collodium bags allows higher protein concentration to be obtained without loss of activity; Trypanosoma brucei [Cronin 1985]
- cytosolic enzyme extremely unstable upon purification, substrates, metabolites, ethylene glycol or SH-compounds do not stabilize; Ricinus communis [Garland 1980]
- cytosolic enzymes are less stable than plastidic; Ricinus communis [Knowles 1990]
- D-fructose 6-phosphate stabilizes, less effective is KCl or phosphoenolpyruvate, only slightly stabilized by ATP or ATP/Mg2+; Bacillus sp. (in: Bacteria), Bacillus licheniformis [Marschke 1982]
- dilution inactivates; Saccharomyces cerevisiae, Bacillus sp. (in: Bacteria), Bacillus licheniformis, Lactococcus lactis, Oryctolagus cuniculus, Aspergillus niger [Hofmann 1982, Marschke 1982, Fordyce 1982, Kemp 1975b, Habison 1983]
- dilution leads to enzyme dissociation; Trypanosoma brucei, Saccharomyces cerevisiae [Cronin 1985, Hofmann 1982]
- dilution reversibly decreases activity; Oryctolagus cuniculus, Glutamicibacter nicotianae [Bloxham 1973]
- dithioerythritol stabilizes; Solanum lycopersicum [Isaac 1982]
- freeze-drying inactivates, addition of Zn2+ plus trehalose, maltose, sucrose, galactose or glucose stabilizes, more than 80% of the initial activity is retained in the presence of 0.4 mM Zn2+ and 100 mM trehalose, no stabilization in the presence of glucose or galactose or any other divalent cation alone; Oryctolagus cuniculus [Carpenter 1987]
- fructose 6-phosphate stabilizes, not 1 mM ATP or 50% v/v glycerol; Aspergillus niger [Habison 1983]
- fructose 6-phosphate, ATP or ammonium sulfate stabilizes during dialysis and storage at pH 6-9; Saccharomyces cerevisiae [Stellwagen 1975]
- fructose 6-phosphate, ATP, ADP, citrate, KCl or ammonium sulfate does not stabilize; Lactococcus lactis [Fordyce 1982]
- fructose 6-phosphate, fructose 1,6-bisphosphate and ammonium sulfate stabilize dilute enzyme solutions; Oryctolagus cuniculus [Kemp 1975a]
- fructose 6-phosphate, MgCl2 and ethylene glycol stabilize; Ricinus communis [Knowles 1990]
- glycerol and KCl or ATP stabilize; Escherichia coli, Solanum tuberosum, Solanum acaule, Solanum commersonii, Solanum megistacrolobum [Kruger 1988]
- glycerol prevents inactivation of dilute cytosolic enzyme solution; Spinacia oleracea, Lactococcus lactis [Hausler 1989a, Fordyce 1982]
- glycerol stabilizes; Lactococcus lactis [Fordyce 1982]
- glycine, proline, hydroxyproline, trimethylamine N-oxide, glycerol or myo-inositol affords a high degree of cryoprotection; Oryctolagus cuniculus [Carpenter 1987]
- labile at all stages of purification, particularly at high dilutions or high salt concentrations, glycerol, fructose 6-phosphate and high enzyme concentrations stabilize; Oncorhynchus mykiss [Su 1992]
- largest molecular weight-form of purified enzyme is the most stable form; Monoraphidium minutum [Botha 1990]
- leaf cytosolic isozyme rather unstable upon purification; Ricinus communis [Knowles 1990]
- MgATP2- or ATP and Mg2+ stabilize during purification; Solanum lycopersicum [Isaac 1982]
- NaF, EDTA and PMSF stabilize during purification; Trachemys scripta [Brooks 1988]
- PMSF stabilizes during purification; Saccharomyces cerevisiae [Hofmann 1982]
- polyethylene glycol stabilizes; Crassostrea virginica [Storey 1982]
- sensitive to freezing, complete inactivation after 24 h at -20°C at pH 7.5; Solanum lycopersicum [Isaac 1982]
- unstable in buffers like imidazole-HCl, pH 6.6 or 6.8, or Tris-HCl, pH 8, 50 mM phosphate and 0.3 M KCl stabilize; Ascaris suum [Hofer 1982]
- unstable to vigorous sonication or lyophilization; Entamoeba histolytica [Reeves 1974]
- very stable in Tris-phosphate or glycylglycine-glycerol buffer, pH 8, at 10-20 mg protein per ml; Oryctolagus cuniculus [Kemp 1975b]
- very unstable upon purification, dithioerythritol, K+ or Mg2+ and phosphate partially stabilize; Dunaliella marina [Kombrink 1982]

Storage:
- -12°C, Tris-glycerol buffer, pH 7.5, 50% v/v glycerol, up to 6 months, 10-20% loss of activity; Lactococcus lactis [Fordyce 1982]
- -15°C, 3 days, complete loss of activity; Oceanimonas doudoroffii [Baumann 1975]
- -15°C, at least 4 weeks; Saccharomyces cerevisiae [Stellwagen 1975]
- -20°C, 0.06 mg protein/ml, in 20 mM phosphate buffer, pH 7.5, 40% v/v glycerol, 1 month; Oncorhynchus mykiss [Su 1992]
- -20°C, 0.1 M Tris-HCl buffer, pH 8, 2 mM MgCl2, 1 mM EDTA, 14 mM 2-mercaptoethanol, 10% v/v glycerol, 20% loss of activity within 3 weeks; Escherichia coli, Solanum tuberosum, Solanum acaule, Solanum commersonii, Solanum megistacrolobum [Kruger 1988]
- -20°C, 40% glycerol, 6 months, no loss of activity; Amycolatopsis methanolica [Alves 2001]
- -20°C, 50 mM Tricine-NaOH buffer, pH 7.9, 50% v/v glycerol, at least 2 months; Spinacia oleracea [Hausler 1989a]
- -20°C, concentrated enzyme solution in 50 mM Tris-HCl buffer, pH 7.8, 60% glycerol, 1 mM EDTA, 10 mM dithiothreitol, 13% loss of activity per month; Trypanosoma brucei [Cronin 1985]
- -20°C, in 100 mM Tris-HCl buffer, pH 7.4, 1 mM dithiothreitol, 50% glycerol, stable; Geobacillus stearothermophilus [Byrnes 1994]
- -20°C, in 50 mM phosphate buffer, pH 7.5, 1 year, no loss of activity; Clostridium pasteurianum [Gottschalk 1982]
- -20°C, in phosphate buffer, 50% glycerol, 0.3% loss of activity per day; Bacillus licheniformis [Marschke 1982]
- -20°C, inactivation within 24 h; Solanum lycopersicum [Isaac 1982]
- -20°C, more than 2 mg protein per ml, in 50 mM Tris-phosphate buffer, pH 8, 2 mM EDTA, 100 mM ammonium sulfate, 0.1 mM ATP, 0.5 mM dithiothreitol, several months; Oryctolagus cuniculus [Kemp 1975a]
- -20°C, purified enzyme with 10% glycerol (v/v), 2 weeks, no loss of activity; Homo sapiens, Oryctolagus cuniculus [Brueser 2012a]
- -80°C, frozen with liquid nitrogen, several months, no loss of leukoplast PFK activity; Ricinus communis [Knowles 1990]
- 0-4°C, more stable in Tris than in phosphate buffer; Solanum lycopersicum [Isaac 1982]
- 0°C, dilute enzyme solution in 5 mM imidazole-HCl buffer, pH 7, 1 mM D-fructose 6-phosphate, 5 mM 2-mercaptoethanol, 0.5 mM PMSF, 6 h, 20% loss of activity; Saccharomyces cerevisiae [Hofmann 1982]
- 2°C, crystalline, in 45% saturated ammonium sulfate, at least 2 months; Clostridium pasteurianum [Uyeda 1975]
- 3°C, in concentrated ammonium sulfate suspension, in the presence of ATP, at least 1 month, no loss of activity; Mus musculus [Ui 1982]
- 4°C, 1 week, 47% loss of activity; Oceanimonas doudoroffii [Baumann 1975]
- 4°C, 40 mM potassium phosphate, pH 7.0, 10 mM beta-mercaptoethanol, 0.1 mM EDTA, 2% glycerol, 6 mM fructose 6-phosphate, quick loss of activity; Trachemys scripta [Brooks 1988]
- 4°C, 65% saturated ammonium sulfate-suspension, at least 2 months, no loss of PFK1 activity; Escherichia coli [Kotlarz 1982]
- 4°C, 70% loss of activity within 20 h, leaf cytosolic isozyme, 5 mM MgCl2 and 20% v/v ethylene glycol stabilizes; Ricinus communis [Knowles 1990]
- 4°C, concentrated enzyme solution, 50 mM potassium phosphate buffer, pH 7, 1 mM EDTA, 5 mM 2-mercaptoethanol, 0.5 mM PMSF, 1 mM fructose 6-phosphate, several months; Saccharomyces cerevisiae [Hofmann 1982]
- 4°C, crystalline, 6 years; Oryctolagus cuniculus [Kemp 1975b]
- 4°C, enhanced stability in ammonium sulfate suspension; Fasciola hepatica [Kamemoto 1986]
- 4°C, fructose 6-phosphate, ATP or NH4+ stabilizes at pH-values from 6 to 9; Saccharomyces cerevisiae [Stellwagen 1975]
- 4°C, in saturated ammonium sulfate solution, decrease of activity, dithiothreitol restores; Ascaris suum [Harris 1982]
- 4°C, less stable at pH 6 and 8 than at neutral pH-values; Lactococcus lactis [Fordyce 1982]
- 4°C, precipitated in 50 mM potassium phosphate, pH 7.0, 5 mM 2-mercaptoethanol, 1 mM EDTA, 0.5 mM PMSF, several weeks, no loss of activity; Kluyveromyces lactis [Bar 1997]
- 4°C, t1/2: 1.5-2 days, ATP and/or fructose 1,6-bisphosphate increase stability; Crassostrea virginica [Storey 1982]
- 4°C, under N2, in 50 mM Tris-potassium phosphate buffer, pH 8, 1 mM EDTA, 1.4 mM ammonium sulfate, 1 mM ATP, 0.2 mM KCl, 10 mM dithiothreitol, at least 6 months; Ascaris suum [Harris 1982]
- 4°C, under nitrogen, in 50 mM Tris-potassium phosphate buffer, pH 8, 1 mM EDTA, 1.4 M (NH4)2SO4, 1 mM ATP, 0.2 M KCl, 10 mM dithiothreitol, at least 6 months; Ascaris suum [Starling 1982]
- 5°C, 50 mM potassium phosphate buffer, pH 8, 1 mM EDTA, 1 mM AMP, 1 mM dithiothreitol, 2 mM fructose 6-phosphate, 30% loss of activity per month; Homo sapiens [Layzer 1975]
- ATP, 1 mM, stabilizes during storage for longer periods; Ricinus communis [Garland 1980]
- enzyme extracts prepared at pH 8 are less stable to storage at 0-4°C than extracts prepared at pH 7.5; Solanum lycopersicum [Isaac 1982]
- more stable if kept under nitrogen or with dithiothreitol; Sus scrofa [Massey 1975]
- room temperature, 20% loss of activity within 1 month; Saccharomyces cerevisiae [Hofmann 1982]
- very stable in Tris-phosphate or glycylglycine-glycerol buffer, pH 8, at high protein concentrations; Oryctolagus cuniculus [Kemp 1975b]

Crystal structure:
- 4 mg/ml PFK in 25 mM sodium phosphate buffer pH 7.0, is dialyzed at 4°C against 25 mM phosphate buffer, pH 7.0, containing 10 mM 2-mercaptoethanol, 1 mM MgSO4, 1 mM EDTA, 2 mM ATP, 2 mM FDP and 23% ammonium sulfate, crystals appear after 8-10 weeks; Lactococcus lactis [Fordyce 1982]
- concentrated PFK solution is mixed with solutions containing fructose 6-phosphate, ADP and 2-methyl-2,4-pentanediol in a glass tube to a final concentration of 4 mg/ml PFK, 50% 2-methyl-2,4-pentanediol, 0.2 mM fructose 6-phosphate, 5 or 10 mM ATP, 100 mM Tris-HCl, pH 8.3, 5 mM MgCl2, 2.4 mM dithiothreitol, and 2.4 mM EDTA, crystal structure of PFK complexed with fructose 1,6-bisphosphate, ATP/Mg2+ and ADP/Mg2+ at 2.4 A resolution; Escherichia coli [Shirakihara 1988]
- crystals are obtained from solutions containing 10 mg/ml PFK, 14% polyethylene glycol 6000, 1-1.1 M NaCl, 50 mM Tris-HCl, pH 7.7-7.9, crystal structure of PFK in the absence of ligands at 2.4 A resolution; Escherichia coli [Rypniewski 1989]
- hanging drop vapor diffusion method, using 0.2 M calcium acetate hydrate, 0.1 M sodium cacodylate trihydrate pH 6.5, and 18% (w/v) polyethylene glycol 8000, at 16°C; Geobacillus stearothermophilus [Mosser 2012]
- hanging drop vapor diffusion method, using 16% (w/v) PEG 400, 0.1 M MgSO4, and 0.1 M acetate buffer (pH 5.3); Oryctolagus cuniculus [Banaszak 2011]
- hanging drop vapor diffusion method, using 6-10% (w/v) PEG 4000 and 0.2 mM sodium acetate in 0.1 M 4-morpholineethanesulfonic acid buffer (pH 6.0); Saccharomyces cerevisiae [Banaszak 2011]
- hanging-drop vapour-diffusion, well solution consists of 1.7-1.8 M sodium formate, 100 mM sodium acetate, pH 4.6-4.8, hanging drop contains 4-5 mg/ml protein, 20 mM TEA buffer, pH 8.0, PFK is crystallized in the absence and presence of reaction products and the active site inhibitor 2,5-anhydro-1-deoxy-1-(m-nitro-D-mannitol-6-disodiumphosphate) at 2.9-4.0 A resolution; Trypanosoma brucei [Keillor 2003]
- isozyme Pfk-2 in complex with D-fructose 6-phosphate, hanging drop vapor diffusion method, using 23% (w/v) PEG 4000, 100 mM sodium acetate, pH 4.75, and 200 mM ammonium acetate; Escherichia coli [Cabrera 2011]
- sitting-drop vapor-diffusion method at 10°C. Crystal structures of SaPfk in complex with different ligands and biochemical analysis reveal that the flexibility of the Gly150-Leu151 motif in helix alpha7 plays a role in tetramer-dimer conversion; Staphylococcus aureus [Tian 2018]
- structures of the mammalian 6-phosphofructokinase PFK1 tetramer, for the human platelet isoform, in complex with MgATPMg2- and ADP at 3.1 and 3.4 A resolution, respectively. The structures reveal substantial conformational changes in the enzyme upon nucleotide hydrolysis as well as a unique tetramer interface. Mutations of residues in this interface can affect tetramer formation, enzyme catalysis and regulation. Somatic PFK1 mutations identified in human cancers have distinct effects on allosteric regulation of enzymic activity and lactate production; Homo sapiens [Webb 2015]
- to 6.0 A resolution, space group P6222. Enzyme crystallizes as a dimer representing half of the physiologically active homotetramer; Homo sapiens [Kloos 2014]
- trunctation mutant in complex with ATP and with ADP, fructose 6-phosphate and fructose 1,6-bisphosphate, to 2.67-2.80 A resolution; Homo sapiens [Kloos 2015]

References:
[Bloxham 1973] Bloxham, D.P.; Lardy, H.A. Phosphofructokinase (1973), The Enzymes, 3rd Ed. (Boyer, P. D. , ed. ), 8, 239-278.
[Valaitis 1992] Valaitis, A.P.; Kemp, R.G. Molecular characterization of 6-phosphofructo-1-kinase purified from Lymantria dispar (1992), Insect Biochem. Mol. Biol., 22, 481-489.
[Kelly 1985] Kelly, G.J.; Mukherjee, U.; Holtum, J.A.M.; Latzko, E. Purification, kinetics and regulatory properties of phosphofructokinase from Chlorella pyrenoidosa (1985), Plant Cell Physiol., 26, 301-307.
[Tellam 1981] Tellam, R.; Freiden, C. The purification and properties of frog skeletal muscle phosphofructokinase (1981), Comp. Biochem. Physiol. B, 69, 517-522.
[Isaac 1986] Isaac, J.E.; Rhodes, M.J.C. Phosphofructokinase from Lycopersicon esculentum fruits-I. Kinetic properties in relation to its substrates (1986), Phytochemistry, 25, 339-343.
[Isaac 1982] Isaac, J.E.; Rhodes, M.J.C. Purification and properties of phosphofructokinase from fruits of Lycopersicon esculentum (1982), Phytochemistry, 21, 1553-1556.
[Kruger 1988] Kruger, N.J.; Hammond, J.B.W.; Burrell, M.M. Molecular characterization of four forms of phosphofructokinase purified from potato tuber (1988), Arch. Biochem. Biophys., 267, 690-700.
[Knowles 1990] Knowles, V.L.; Greyson, M.F.; Dennis, D.T. Characterization of ATP-dependnet fructose 6-phosphate 1-phosphotransferase isozymes from leaf and endosperm tissues of Ricinus communis (1990), Plant Physiol., 92, 155-159.
[Surendranathan 1990] Surendranathan, K.K.; Iyer, M.G.; Nair, P.M. Characterization of a monomeric phosphofructokinase from banana-role of magnesium on its regulation (1990), Plant Sci., 72, 27-35.
[Cawood 1988b] Cawood, M.E.; Botha, F.C.; Small, J.G.C. Properties of the phosphofructokinase isoenzymes from germinating cucumber seeds (1988), J. Plant Physiol., 132, 204-209.
[Garland 1980] Garland, W.J.; Dennis, D.T. Plastid and cytosolic phosphofructokinase from the developing endosperm of Ricinus communis. I. Separation, purification, and initial characterization of the isozymes (1980), Arch. Biochem. Biophys., 204, 302-309.
[Hausler 1989a] Hausler, R.E.; Holtum, J.A.M.; Latzko, E. Cytosolic phosphofructokinase from spinach leaves: 1. Purification and regulation by magnesium and phosphate (1989), Plant Physiol., 90, 1498-1505.
[Hausler 1989b] Hausler, R.E.; Holtum, J.A.M.; Latzko, E. Cytosolic phosphofructokinase from spinach leaves: 2. The roles of magnesium and ATP (1989), Plant Physiol., 90, 1506-1512.
[Kombrink 1982] Kombrink, E.; Wober, G. Chloroplast phosphofructokinase in the green alga, Dunaliella marina: partial purification and kinetic and regulatory properties (1982), Arch. Biochem. Biophys., 213, 602-619.
[Botha 1990] Botha, F.C.; Turpin, D.H. Molecular, kinetic, and immunological properties of the 6-phosphofructokinase from the green alga Selenastrum minutum (1990), Plant Physiol., 93, 871-879.
[Reeves 1974] Reeves, R.E.; South, D.J.; Blytt, H.J.; Warren, L.G. Pyrophosphate:D-fructose 6-phosphate 1-phosphotransferase. A new enzyme with the glycolytic function of 6-phosphofructokinase (1974), J. Biol. Chem., 249, 7737-7741.
[Royt 1981] Royt, P.W. Partial characterization and inactivation of membrane-bound phosphofructokinase from Tetrahymena pyriformis (1981), Biochim. Biophys. Acta, 657, 138-152.
[Cronin 1985] Cronin, C.N.; Tipton, K.F. Purification and regulatory properties of phosphofructokinase from Trypanosoma (Trypanozoon) brucei brucei (1985), Biochem. J., 227, 113-124.
[Starling 1982] Starling, J.A.; Allen, B.L.; Kaeini, M.R.; Payne, D.M.; Blytt, H.J.; Hofer, H.W.; Harris, B.G. Phosphofructokinase from Ascaris suum. Purification and properties (1982), J. Biol. Chem., 257, 3795-3800.
[Hofer 1982] Hofer, H.W.; Allen, B.L.; Kaeini, M.R.; Pette, D.; Harris, B.G. Phosphofructokinase from Ascaris suum. Regulatory kinetic studies and activity near physiological conditions (1982), J. Biol. Chem., 257, 3801-3806.
[Kamemoto 1986] Kamemoto, E.S.; Mansour, T.E. Phosphofructokinase in the liver fluke Fasciola hepatica. Purification and kinetic changes by phosphorylation (1986), J. Biol. Chem., 261, 4346-4351.
[Leite 1988] Leite, A.; Neto, J.A.; Leyton, J.F.; Crivellaro, O.; El-Dorry, H.A. Phosphofructokinase from bumblebee flight muscle. Molecular and catalytic properties and role of the enzyme in regulation of the fructose 6-phosphate/fructose 1,6-bisphosphate cycle (1988), J. Biol. Chem., 263, 17527-17533.
[Wegener 1986] Wegener, G.; Schmidt, H.; Leech, A.R.; Newsholme, E.A. Antagonistic effects of hexose 1,6-bisphosphates and fructose 2,6-bisphosphate on the activity of 6-phosphofructokinase purified from honey-bee flight muscle (1986), Biochem. J., 236, 925-928.
[Ui 1982] Ui, M.; Sumi, T. Phosphofructokinase from Ehrlich ascites tumor (1982), Methods Enzymol., 90, 35-38.
[Storey 1982] Storey, K.B. Phosphofructokinase from oyster adductor muscle (1982), Methods Enzymol., 90, 39-44.
[Harris 1982] Harris, b.G.; Starling, J.A.; Hofer, H.W. Phosphofructokinase from Ascaris suum muscle (1982), Methods Enzymol., 90, 44-49.
[Hofmann 1982] Hofmann, E.; Kopperschläger, G. Phosphofructokinase from yeast (1982), Methods Enzymol., 90, 49-60.
[Kotlarz 1982] Kotlarz, D.; Buc, H. Phosphofructokinases from Escherichia coli (1982), Methods Enzymol., 90, 60-70.
[Marschke 1982] Marschke, C.K.; Bernlohr, R.W. Phosphofructokinase from Bacillus licheniformis (1982), Methods Enzymol., 90, 70-77.
[Fordyce 1982] Fordyce, A.M.; Moore, C.H.; Pritchard, G.G. Phosphofructokinase from Streptococcus lactis (1982), Methods Enzymol., 90, 77-82.
[Gottschalk 1982] Gottschalk, G.; von Hugo, H. Phosphofructokinase from Clostridium pasteurianum (1982), Methods Enzymol., 90, 82-87.
[Kemp 1975a] Kemp, R.G. Phosphofructokinase from rabbit liver (1975), Methods Enzymol., 42C, 67-71.
[Kemp 1975b] Kemp, R.G. Phosphofructokinase from yeast (1975), Methods Enzymol., 42C, 71-77.
[Stellwagen 1975] Stellwagen, E.; Wilgus, H. Phosphofructokinase from rabbit skeletal muscle (1975), Methods Enzymol., 42C, 78-85.
[Carpenter 1987] Carpenter, J.F.; Crowe, L.M.; Crowe, J.H. Stabilization of phosphofructokinase with sugars during freeze-drying: characterization of enhanced protection in the presence of divalent cations (1987), Biochim. Biophys. Acta, 923, 109-115.
[Khoja 1983] Khoja, S.M.; Beach, N.L.; Kellett, G.L. The isolation and characterization of phosphofructokinase from the epithelial cells of rat small intestine (1983), Biochem. J., 211, 373-379.
[Brand 1986] Brand, I.A.; Soling, H.D. Zn2+-dependent reversible inactivation of rat liver phosphofructokinase-1. Purification of the inactivating protein and characterization of the inactivation reaction (1986), J. Biol. Chem., 261, 5892-5900.
[Su 1992] Su, Y.; Storey, K.B. Phosphofructokinase from white muscle of the rainbow trout, Oncorhynchus mykiss: purification and properties (1992), Biochim. Biophys. Acta, 1160, 301-308.
[Krause 1990] Krause, U.; Wegener, G. 6-Phosphofructokinase from frog skeletal muscle: purification and properties (1990), Biochem. Soc. Trans., 18, 592-593.
[Brooks 1990] Brooks, S.P.J.; Storey, K.B. Phosphofructokinase from a vertebrate facultative anaerobe: effects of temperature and anoxia on the kinetic parameters of the purified enzyme from turtle white muscle (1990), Biochim. Biophys. Acta, 1037, 161-164.
[Brooks 1988] Brooks, S.P.J.; Storey, K.B. Purification of phosphofructokinase using transition-state analogue affinity chromatography (1988), J. Chromatogr., 455, 291-296.
[Habison 1983] Habison, A.; Kubicek, C.P.; Röhr, M. Partial purification and regulatory properties of phosphofructokinase from Aspergillus niger (1983), Biochem. J., 209, 669-676.
[Zeidan 1981] Zeidan, H.M. Purification and characterization of phosphofructokinase from Rhodotorula glutinis (1981), Biochem. Biophys. Res. Commun., 100, 681-687.
[Sapico 1969] Sapico, V.; Anderson, R.L. D-fructose 1-phosphate kinase and D-fructose 6-phosphate kinase from Aerobacter aerogenes. A comparative study of regulatory properties (1969), J. Biol. Chem., 244, 6280-6288.
[Byrnes 1994] Byrnes, M.; Zhu, X.; Younathan, E.S.; Chang, S.H. Kinetic characteristics of phosphofructokinase from Bacillus stearothermophilus: MgATP nonallosterically inhibits the enzyme (1994), Biochemistry, 33, 3424-3431.
[Uyeda 1975] Uyeda, K.; Kurooka, S. Phosphofructokinase from Clostridium pasteurianum (1975), Methods Enzymol., 42C, 86-91.
[Massey 1975] Massey, T.; Deal, W.C. Phosphofructokinase from porcine liver and kidney and from other mammalian tissues (1975), Methods Enzymol., 42C, 99-110.
[Layzer 1975] Layzer, R.B. Phosphofructokinase from human erythrocytes (1975), Methods Enzymol., 42C, 110-115.
[Kruger 1989] Kruger, N.J. Effects of temperature on the kinetic properties of phosphofructokinase from Escherichia coli (1989), Biochem. Soc. Trans., 17, 760-761.
[Shirakihara 1988] Shirakihara, Y.; Evans, P.R. Crystal structure of the complex of phosphofructokinase from Escherichia coli with its reaction products (1988), J. Mol. Biol., 204, 973-994.
[Rypniewski 1989] Rypniewski, W.R.; Evans, P.R. Crystal structure of unliganded phosphofructokinase from Escherichia coli (1989), J. Mol. Biol., 207, 805-821.
[Simon 1981] Simon, W.A.; Hofer, H.W. Phosphofructokinases from Lactobacteriaceae. II. Purification and properties of phosphofructokinase from Streptococcus thermophilus (1981), Biochim. Biophys. Acta, 661, 158-163.
[Baumann 1975] Baumann, L.; Baumann, P. Catabolism of D-fructose and D-ribose by Pseudomonas doudoroffii. II. Properties of 1-phosphofructokinase and 6-phosphofructokinase (1975), Arch. Microbiol., 105, 241-248.
[Bar 1997] Bar, J.; Schellenberger, W.; Kopperschlager, G. Purification and characterization of phosphofructokinase from the yeast Kluyveromyces lactis (1997), Yeast, 13, 1309-1317.
[Hansen 2000] Hansen, T.; Schonheit, P. Purification and properties of the first-identified, archaeal, ATP-dependent 6-phosphofructokinase, an extremely thermophilic non-allosteric enzyme, from the hyperthermophile Desulfurococcus amylolyticus (2000), Arch. Microbiol., 173, 103-109.
[Ding 2001] Ding, Y.H.R.; Ronimus, R.S.; Morgan, H.W. Thermotoga maritima phosphofructokinases: expression and characterization of two unique enzymes (2001), J. Bacteriol., 183, 791-794.
[Alves 2001] Alves, A.M.; Euverink, G.J.; Santos, H.; Dijkhuizen, L. Different physiological roles of ATP- and PP(i)-dependent phosphofructokinase isoenzymes in the methylotrophic actinomycete Amycolatopsis methanolica (2001), J. Bacteriol., 183, 7231-7240.
[Hansen 2001] Hansen, T.; Schonheit, P. Sequence, expression, and characterization of the first archaeal ATP-dependent 6-phosphofructokinase, a non-allosteric enzyme related to the phosphofructokinase-B sugar kinase family, from the hyperthermophilic crenarchaeote Aeropyrum pernix (2001), Arch. Microbiol., 177, 62-69.
[Hansen 2002] Hansen, T.; Musfeldt, M.; Schonheit, P. ATP-dependent 6-phosphofructokinase from the hyperthermophilic bacterium Thermotoga maritima: characterization of an extremely thermophilic, allosterically regulated enzyme (2002), Arch. Microbiol., 177, 401-409.
[Keillor 2003] Keillor, J.W.; Lherbet, C.; Castonguay, R.; Lapierre, D.; Martinez-Oyanedel, J.; Fothergill-Gilmore, L.A.; Walkinshaw, M.D. Expression, purification, crystallization and preliminary crystallographic analysis of Trypanosoma brucei phosphofructokinase (2003), Acta Crystallogr. Sect. D, 59, 532-534.
[Faber-Barata 2005] Faber-Barata, J.; Sola-Penna, M. Opposing effects of two osmolytes - trehalose and glycerol--on thermal inactivation of rabbit muscle 6-phosphofructo-1-kinase (2005), Mol. Cell. Biochem., 269, 203-207.
[Brueser 2012a] Brueser, A.; Kirchberger, J.; Schoeneberg, T. Altered allosteric regulation of muscle 6-phosphofructokinase causes Tarui disease (2012), Biochem. Biophys. Res. Commun., 427, 133-137.
[Mosser 2012] Mosser, R.; Reddy, M.; Bruning, J.; Sacchettini, J.; Reinhart, G. Structure of the apo form of Bacillus stearothermophilus phosphofructokinase (2012), Biochemistry, 51, 769-775.
[Cabrera 2011] Cabrera, R.; Baez, M.; Pereira, H.M.; Caniuguir, A.; Garratt, R.C.; Babul, J. The crystal complex of phosphofructokinase-2 of Escherichia coli with fructose-6-phosphate: Kinetic and structural analysis of the allosteric ATP inhibition (2011), J. Biol. Chem., 286, 5774-5783.
[Banaszak 2011] Banaszak, K.; Mechin, I.; Obmolova, G.; Oldham, M.; Chang, S.H.; Ruiz, T.; Radermacher, M.; Kopperschlaeger, G.; Rypniewski, W. The crystal structures of eukaryotic phosphofructokinases from bakers yeast and rabbit skeletal muscle (2011), J. Mol. Biol., 407, 284-297.
[Ronimus 2001] Ronimus, R.S.; Kawarabayasi, Y.; Kikuchi, H.; Morgan, H.W. Cloning, expression and characterisation of a Family B ATP-dependent phosphofructokinase activity from the hyperthermophilic crenarachaeon Aeropyrum pernix (2001), FEMS Microbiol. Lett., 202, 85-90.
[Yu 1994] Yu, J.P.; Ladapo, J.; Whitman, W.B. Pathway of glycogen metabolism in Methanococcus maripaludis (1994), J. Bacteriol., 176, 325-332.
[Kloos 2014] Kloos, M.; Brüser, A.; Kirchberger, J.; Schöneberg, T.; Sträter, N. Crystallization and preliminary crystallographic analysis of human muscle phosphofructokinase, the main regulator of glycolysis (2014), Acta Crystallogr. Sect. F, 70, 578-582.
[Kloos 2015] Kloos, M.; Brueser, A.; Kirchberger, J.; Schoeneberg, T.; Straeter, N. Crystal structure of human platelet phosphofructokinase-1 locked in an activated conformation (2015), Biochem. J., 469, 421-432.
[Webb 2015] Webb, B.A.; Forouhar, F.; Szu, F.E.; Seetharaman, J.; Tong, L.; Barber, D.L. Structures of human phosphofructokinase-1 and atomic basis of cancer-associated mutations (2015), Nature, 523, 111-114.
[Zheng 2017] Zheng, L.; Liu, M.; Sun, J.; Wu, B.; He, B. Sodium ions activated phosphofructokinase leading to enhanced D-lactic acid production by Sporolactobacillus inulinus using sodium hydroxide as a neutralizing agent (2017), Appl. Microbiol. Biotechnol., 101, 3677-3687 .
[Whitaker 2016] Whitaker, A.; Reinhart, G. The effect of introducing small cavities on the allosteric inhibition of phosphofructokinase from Bacillus stearothermophilus (2016), Arch. Biochem. Biophys., 607, 1-6 .
[Tian 2018] Tian, T.; Wang, C.; Wu, M.; Zhang, X.; Zang, J. Structural insights into the regulation of Staphylococcus aureus phosphofructokinase by tetramer-dimer conversion (2018), Biochemistry, 57, 4252-4262 .
[Shakir 2020] Shakir, N.; Bibi, T.; Aslam, M.; Rashid, N. Biochemical characterization of a highly active ADP-dependent phosphofructokinase from Thermococcus kodakarensis (2020), J. Biosci. Bioeng., 129, 6-15 .
[Webb 2017] Webb, B.A.; Dosey, A.M.; Wittmann, T.; Kollman, J.M.; Barber, D.L. The glycolytic enzyme phosphofructokinase-1 assembles into filaments (2017), J. Cell Biol., 216, 2305-2313 .
[Kanai 2019c] Kanai, S.; Shimada, T.; Narita, T.; Okabayashi, K. Phosphofructokinase-1 subunit composition and activity in the skeletal muscle, liver, and brain of dogs (2019), J. Vet. Med. Sci., 81, 712-716 .